Relations of Homo sapiens TALDO1 in PathBank, through Pathway Commons
These relations were computed from reaction records, so a cited paper may support only one of the underlying steps.

TALDO1 catalyses a step that follows the step catalysed by TPI1 [PMID 999838, 11283793].
TALDO1 catalyses a step that precedes the step catalysed by PFKM [PMID 2960695, 4241008, 6444721, 6451249, 7825568, 8117307 and 3 more]; TPI1.